MNXR163899: reaction in the MetaNetX namespace

Reaction: 7-chloroindole-3-pyruvate imine dimer = H(+) + dichlorochromopyrrolate + NH4(+)
Mass and charge balanced.
Compounds:
- 7-chloroindole-3-pyruvate imine dimer (MNXM1100441; chebi:133929), C22H16Cl2N4O4, charge 0, SMILES [NH2+]=C(C(=O)[O-])C(C1=CNC2=C(Cl)C=CC=C12)C(C(=[NH2+])C(=O)[O-])C1=CNC2=C1C=CC=C2Cl
- H(+) (MNXM1; mnx:PROTON), H, charge 1, SMILES [H+]
- dichlorochromopyrrolate (MNXM3261; chebi:59198), C22H11Cl2N3O4, charge -2, SMILES O=C([O-])C1=C(C2=CNC3=C2C=CC=C3Cl)C(C2=CNC3=C2C=CC=C3Cl)=C(C(=O)[O-])N1
- NH4(+) (MNXM729302; chebi:28938), H4N, charge 1, SMILES [H][N+]([H])([H])[H]

The same reaction in each source database:
- MetaCyc RXN-18336: 3,4-bis(7-chloro-1H-indol-3-yl)-2,5-diiminohexanedioate + H+ => dichlorochromopyrrolate + ammonium
- ModelSEED rxn45703: 3,4-bis(7-chloro-1H-indol-3-yl)-2,5-diiminohexanedioate = NH3 + H+ + 3,4-Bis(7-chloroindol-3-yl)pyrrole-2,5-dicarboxylate
